Secondary Metabolites: Ubiquinol biosynthesis

Organism: Pseudomonas aeruginosa PAO1
Source: PAMDB

Proteins
3-octaprenyl-4-hydroxybenzoate carboxy-lyase (ubiD, PA5237); 4-hydroxybenzoate octaprenyltransferase (ubiA, PA5358); hypothetical protein (PA5357); 3-demethylubiquinone-9 3-methyltransferase (ubiG, PA3171); Ubiquinone/menaquinone biosynthesis methyltransferase ubiE (ubiE, PA5063)

Metabolites
Isopentenyl pyrophosphate; Oxygen; Carbon dioxide; Water; NADP; NADPH; Pyruvic acid; Pyrophosphate; 4-Hydroxybenzoic acid; Hydrogen Ion; S-Adenosylhomocysteine; Farnesyl pyrophosphate; Chorismate; Ubiquinol 8; Octaprenyl diphosphate; S-Adenosylmethionine